# ArgR regulon

Organism: Streptococcus gallolyticus UCN34
Source: RegPrecise 3
Regulator type: Transcription factor
Regulation mode: repressor, activator
Size: 9 genes in 6 operons
Method: comparative genomics reconstruction; positions are relative to the first gene's start codon

Regulated operons:
- argF. Site: AATGTATAATTATGCTAA at -58 (score 5.2). Genes: argF (GALLO_0615): Ornithine carbamoyltransferase (EC 2.1.3.3).
- argC-argJ-argB-argD. Sites: TATGAATAAATATACTAT at -54 (score 5.5); ATTGAATACATATTTATT at -33 (score 4.6); ATTGAATAATCATAAAAA at 56 (score 4.8). Genes: argC (GALLO_0680): N-acetyl-gamma-glutamyl-phosphate reductase (EC 1.2.1.38); argJ (GALLO_0681): Glutamate N-acetyltransferase (EC 2.3.1.35) / N-acetylglutamate synthase (EC 2.3.1.1); argB (GALLO_0682): Acetylglutamate kinase (EC 2.7.2.8); argD (GALLO_0683): Acetylornithine aminotransferase (EC 2.6.1.11).
- artP. Site: AGAGAATAAATATGAAAA at -11 (score 5.2). Genes: artP (GALLO_1392): Arginine ABC transporter, substrate-binding protein.
- argR1. Site: TAAGGATAAATATACACA at -31 (score 5.4). Genes: argR1 (GALLO_2201): Arginine metabolism transcriptional regulator ArgR, ArgR family.
- argH. Site: ATTTATTAATTAAACAAA at -76 (score 4). Genes: argH (GALLO_2080): Argininosuccinate lyase (EC 4.3.2.1).
- argG. Sites: TTTGAAAAAATATTCAAA at -104 (score 4.8); TATGTATAATTATACACA at -61 (score 5.5). Genes: argG (GALLO_2081): Argininosuccinate synthase (EC 6.3.4.5).

Biological process: Arginine biosynthesis; Arginine degradation
Effector: Arginine
Regulator family: ArgR
Regulator locus tag: GALLO_0631, GALLO_2201
Regulog: ArgR - Streptococcaceae
